Curated chemical-gene interactions, Comparative Toxicogenomics Database
Organism: Oryctolagus cuniculus

The compound results in decreased activity of protein:
- ACHE (PMID 10473783)

Interactions in context:
- pralidoxime inhibits the reaction [the compound results in decreased activity of ACHE protein] (PMID 10473783)

Compound: Parathion (MeSH D010278)
